Reaction: L-aspartate + L-isoleucine = Isolecyl-Aspartate + H2O
Mass and charge balanced.
Compounds:
- L-aspartate (MNXM1364497; chebi:29991), C4H6NO4, charge -1, SMILES [NH3+][C@@H](CC(=O)[O-])C(=O)[O-]
- L-isoleucine (MNXM728337; chebi:58045), C6H13NO2, charge 0, SMILES CC[C@H](C)[C@H]([NH3+])C(=O)[O-]
- Isolecyl-Aspartate (MNXM744756; biggM:ileasp), C10H17N2O5, charge -1, SMILES CCC(C)[C@@H](N)C(=O)N[C@@H](CC(=O)[O-])C(=O)O
- H2O (WATER; mnx:WATER), H2O, charge 0, SMILES [H]O[H]

The same reaction in each source database:
- BiGG: L-Aspartate + L-Isoleucine = H2O H2O + Isolecyl-Aspartate
- VMH: Water + Isolecyl-Aspartate => L-aspartate + L-isoleucine

Names: Metabolism (Formation/Degradation) of IleAsp

Source identifiers: BiGG ILEASPr, VMH ILEASPr
MetaNetX MNXR158985
